Conditioning plants for arbuscular mycorrhizal symbiosis through DWARF14-LIKE signalling
Conditioning plants for arbuscular mycorrhizal symbiosis through DWARF14-LIKE signalling. Raphaella Hull, et al. Curr Opin Plant Biol. 2021 Aug;62:None-None. PMC8425181, F2

Gene expression of GA metabolic pathway genes in D14L signalling mutants. GA and SL biosynthesis result from biosynthetic pathways that share initial steps but diverge after geranylgeranyl pyrophosphate (GGPP) (left). The metabolic pathway for gibberellic acid (right). Genes that were upregulated in either smax1, d3 or smax1/d3 were selected and the normalised expression values across six genotypes are colour coded according to the z-score []. Genes with expression levels higher in either smax1, d3 or d3/smax1 mutants relative to their respective wild types (WTs) are indicated with upward arrows inside the box (fold change <1.5, FDR <0.05). Dongjin WT and Shiokari WT refer to cultivars in which smax1 and d3 arose, respectively. Solid and dotted lines represent synthesis and inactivation steps, respectively. MEP, 2-methyl-erythritol-4-phosphate; CPS, copalyl pyrophosphate synthase; ent-CDP, ent-copalyl diphosphate; KS, ent-kaurene synthase; KO, ent-kaurene oxidase; KAO, ent-kaurenoic acid oxidase; GA, gibberellic acid/gibberellin; GA13ox, gibberellin 13-oxidase; GA20ox, gibberellin 20-oxidase; GA3ox, gibberellin 3-oxidase; GA2ox, gibberellin acid 2-oxidase.

Automatic matches of the figure's words to Homo sapiens gene names (unchecked): RASA1, RGS6, CTSL, NLN, AOC1, AR, SUGCT
